Organism: Homo sapiens
Source: DisGeNet, disease

Members (153):
- ABCC4, ABCC9, ABI3BP, ACTA2, AKR1B1, AKR1C1, AKR1C2, AKR1C3, ANKH, ANKRD1, ANO4, AREG, ARHGAP28, ARNT, BMP7, BRD8, C1R, CCNE2, CD226, CD55, CFD, CLDN1, CNIH3, CNR1, COPS2, CPM, CXCL14, CYB5A, CYP19A1, CYP26A1, DCSTAMP, DDX5, DEPP1, DICER1, DIO2, DKK1, DUSP1, EGFR, ELAVL1, ENPP1, ERRFI1, ESR2, FAM180A, FBLN1, FBN1, FKBP5, FMO2, FOS, GPX3, GREB1
- HBEGF, HDAC1, HDAC2, HERC5, HLA-DPB1, HS3ST3B1, HSD17B1, HSD17B2, IDO1, IFIT1, IFNGR1, IGF1, IGFBP1, IGFBP6, IHH, IL15, IL1R1, IL7R, IMPA2, ITGA2, ITGB1, ITGB3BP, ITGB8, KLF13, KLF9, KRAS, LAMB1, LMOD1, LRRK2, LTF, MAOA, MAOB, MED1, MED14, MED16, MED17, MED4, MTA1, MTA2, MYLIP, NCOA1, NCOA6, NCOR1, NDNF, NEDD4L, NEFM, NR1D2, NR2C1, NR2C2, NR2F2
- NR2F6, NR3C1, NR3C2, NR4A1, NR5A1, NRP1, NTRK3, OLFM4, OSR2, PAPPA, PAX2, PGR, PLA2G2A, PLXNC1, PRL, PRLR, PTGER2, PTGER4, PTGFR, PTGS2, RARB, RASGRP1, RASL11A, RBPJ, RGS4, RORB, RXFP1, SCGB3A1, SELENOP, SLC16A6, SLC1A1, SLC20A1, SLC40A1, SLC7A8, SMPDL3A, SPARCL1, SRD5A1, SRD5A2, SST, STC2, SUCLG2, SULF2, TACSTD2, TAGLN, TGFB2, THRA, TMT1A, TNC, TOB1, TRH
- TXNIP, UST, VCAN

Category: Endometriosis